Lead
Gyps fulvus, Comparative Toxicogenomics Database, MeSH D007854

Lead results in decreased activity of protein:
- ALAD (PMID 25569843)

Effects on cell and tissue processes:
- Lead results in increased lipid oxidation, in Blood (PMID 25569843)
